Drug: Dibekacin (INN)
KEGG drug D07811

Properties
* Formula: C18H37N5O8
* Exact mass: 451.2642
* Mol weight: 451.52

Efficacy
* Antibacterial, Protein biosynthesis inhibitor

Targets
* 30S ribosomal subunit

Pathways of the targets
* Ribosome (ko03010)

Class
* Antibacterial
* DG01447  Aminoglycoside antibiotic

Classification
* Anatomical Therapeutic Chemical (ATC) classification > J ANTIINFECTIVES FOR SYSTEMIC USE > J01 ANTIBACTERIALS FOR SYSTEMIC USE > J01G AMINOGLYCOSIDE ANTIBACTERIALS > J01GB Other aminoglycosides > J01GB09 Dibekacin
* Anatomical Therapeutic Chemical (ATC) classification > S SENSORY ORGANS > S01 OPHTHALMOLOGICALS > S01A ANTIINFECTIVES > S01AA Antibiotics > S01AA29 Dibekacin
* Drug groups > Antibacterial > DG01447  Aminoglycoside antibiotic > DG00611  Dibekacin
* Antimicrobials > Antibacterials > Protein biosynthesis inhibitor > Aminoglycoside

Comment
* ATC code: J01GB09 S01AA29
* Chemical structure group: DG00611
* Product (DG00611): D01753<JP>

Cross-references
* CAS: 34493-98-6
* PubChem: 96024508
* PDB-CCD: 84D[PDBj]
* LigandBox: D07811
* NIKKAJI: J94.714H
